Pathway: lipopolysaccharide biosynthesis
Organism: Chlamydia caviae (strain ATCC VR-813 / DSM 19441 / 03DC25 / GPIC) (Chlamydophila caviae)

Class: Bacterial outer membrane biogenesis

Member: 2-dehydro-3-deoxyphosphooctonate aldolase, gene kdsA (CCA_00021), UniProt Q824W7, EC 2.5.1.55
  D-arabinose 5-phosphate + phosphoenolpyruvate + H2O = 3-deoxy-alpha-D-manno-2-octulosonate-8-phosphate + phosphate [RHEA:14053]
  Location: Cytoplasm
  Evidence for the pathway: by sequence model
Member: 3-deoxy-manno-octulosonate cytidylyltransferase, gene kdsB (CCA_00596), UniProt Q822T3, EC 2.7.7.38
  3-deoxy-alpha-D-manno-oct-2-ulosonate + CTP = CMP-3-deoxy-beta-D-manno-octulosonate + diphosphate [RHEA:23448]
  Location: Cytoplasm
  Evidence for the pathway: by sequence model
